Reaction: N(4)-{alpha-D-Man-(1->2)-alpha-D-Man-(1->2)-alpha-D-Man-(1->3)-[alpha-D-Man-(1->3)-[alpha-D-Man-(1->2)-alpha-D-Man-(1->6)]-alpha-D-Man-(1->6)]-beta-D-Man-(1->4)-beta-D-GlcNAc-(1->4)-beta-D-GlcNAc}-L-Asn residue + beta-D-mannose = an N(4)-[alpha-D-Man-(1->2)-alpha-D-Man-(1->2)-alpha-D-Man-(1->3)-[alpha-D-Man-(1->2)-alpha-D-Man-(1->3)-[alpha-D-Man-(1->2)-alpha-D-Man-(1->6)]-alpha-D-Man-(1->6)]-beta-D-Man-(1->4)-beta-D-GlcNAc-(1->4)-beta-D-GlcNAc]-L-Asn residue + H2O
Mass and charge balanced.
Compounds:
- N(4)-{alpha-D-Man-(1->2)-alpha-D-Man-(1->2)-alpha-D-Man-(1->3)-[alpha-D-Man-(1->3)-[alpha-D-Man-(1->2)-alpha-D-Man-(1->6)]-alpha-D-Man-(1->6)]-beta-D-Man-(1->4)-beta-D-GlcNAc-(1->4)-beta-D-GlcNAc}-L-Asn residue (MNXM62948; chebi:60628), C68H112N4O52*2, charge 0, SMILES [*]N[C@@H](CC(=O)N[C@@H]1O[C@H](CO)[C@@H](O[C@@H]2O[C@H](CO)[C@@H](O[C@@H]3O[C@H](CO[C@H]4O[C@H](CO[C@H]5O[C@H](CO)[C@@H](O)[C@H](O)[C@@H]5O[C@H]5O[C@H](CO)[C@@H](O)[C@H](O)[C@@H]5O)[C@@H](O)[C@H](O[C@H]5O[C@H](CO)[C@@H](O)[C@H](O)[C@@H]5O)[C@@H]4O)[C@@H](O)[C@H](O[C@H]4O[C@H](CO)[C@@H](O)[C@H](O)[C@@H]4O[C@H]4O[C@H](CO)[C@@H](O)[C@H](O)[C@@H]4O[C@H]4O[C@H](CO)[C@@H](O)[C@H](O)[C@@H]4O)[C@@H]3O)[C@H](O)[C@H]2NC(C)=O)[C@H](O)[C@H]1NC(C)=O)C([*])=O
- beta-D-mannose (MNXM731842; chebi:28563), C6H12O6, charge 0, SMILES OC[C@H]1O[C@@H](O)[C@@H](O)[C@@H](O)[C@@H]1O
- an N(4)-[alpha-D-Man-(1->2)-alpha-D-Man-(1->2)-alpha-D-Man-(1->3)-[alpha-D-Man-(1->2)-alpha-D-Man-(1->3)-[alpha-D-Man-(1->2)-alpha-D-Man-(1->6)]-alpha-D-Man-(1->6)]-beta-D-Man-(1->4)-beta-D-GlcNAc-(1->4)-beta-D-GlcNAc]-L-Asn residue (MNXM742294; chebi:139493), C74H122N4O57*2, charge 0, SMILES [*]N[C@@H](CC(=O)N[C@@H]1O[C@H](CO)[C@@H](O[C@@H]2O[C@H](CO)[C@@H](O[C@@H]3O[C@H](CO[C@H]4O[C@H](CO[C@H]5O[C@H](CO)[C@@H](O)[C@H](O)[C@@H]5O[C@H]5O[C@H](CO)[C@@H](O)[C@H](O)[C@@H]5O)[C@@H](O)[C@H](O[C@H]5O[C@H](CO)[C@@H](O)[C@H](O)[C@@H]5O[C@H]5O[C@H](CO)[C@@H](O)[C@H](O)[C@@H]5O)[C@@H]4O)[C@@H](O)[C@H](O[C@H]4O[C@H](CO)[C@@H](O)[C@H](O)[C@@H]4O[C@H]4O[C@H](CO)[C@@H](O)[C@H](O)[C@@H]4O[C@H]4O[C@H](CO)[C@@H](O)[C@H](O)[C@@H]4O)[C@@H]3O)[C@H](O)[C@H]2NC(C)=O)[C@H](O)[C@H]1NC(C)=O)C([*])=O
- H2O (WATER; mnx:WATER), H2O, charge 0, SMILES [H]O[H]

The same reaction in each source database:
- MetaCyc: Man9GlcNAc2-[protein]  (isomer 9A1,2,3B1,2,3) + H2O => Man8(GlcNAc)2-[protein] (isomer 8A1,2,3B1,3) + beta-D-mannopyranose
- ModelSEED: H2O + Man9GlcNAc2-proteins = beta-D-Mannose + Man8GlcNAc2-protein-A123B13

Names: endoplasmic reticulum Man9GlcNAc2 1,2-alpha-mannosidase
EC numbers: 3.2.1.209 (endoplasmic reticulum Man9GlcNAc2 1,2-alpha-mannosidase); 3.2.1.as
Source identifiers: MetaCyc RXN-18909, ModelSEED rxn42895
MetaNetX MNXR184850
